L-serine kinase (ADP)
Rhea reaction RHEA:59176

Enzyme classification: EC 2.7.1.226, L-serine kinase (ADP)
Equation: L-serine + ADP = O-phospho-L-serine + AMP + H(+)
Left side:
- L-serine [L-serine zwitterion]: CHEBI:33384; formula C3H7NO3, charge 0; SMILES [NH3+][C@@H](CO)C(=O)[O-]
- ADP [ADP(3−)]: CHEBI:456216; formula C10H12N5O10P2, charge -3; SMILES Nc1ncnc2c1ncn2[C@@H]1O[C@H](COP(=O)([O-])OP(=O)([O-])[O-])[C@@H](O)[C@H]1O
Right side:
- O-phospho-L-serine [O-phosphonato-L-serine(2−)]: CHEBI:57524; formula C3H6NO6P, charge -2; SMILES [NH3+][C@@H](COP(=O)([O-])[O-])C(=O)[O-]
- AMP [adenosine 5'-monophosphate(2−)]: CHEBI:456215; formula C10H12N5O7P, charge -2; SMILES Nc1ncnc2c1ncn2[C@@H]1O[C@H](COP(=O)([O-])[O-])[C@@H](O)[C@H]1O
- H(+) [hydron]: CHEBI:15378; formula H, charge 1; SMILES [H+]
Reaction SMILES (left to right): [NH3+][C@@H](CO)C(=O)[O-].NC1=NC=NC2=C1N=CN2[C@@H]1O[C@H](COP(=O)([O-])OP(=O)([O-])[O-])[C@@H](O)[C@H]1O>>[NH3+][C@@H](COP(=O)([O-])[O-])C(=O)[O-].NC1=NC=NC2=C1N=CN2[C@@H]1O[C@H](COP(=O)([O-])[O-])[C@@H](O)[C@H]1O.[H+]
Status: approved, chemically balanced.
Cross-references: MetaCyc RXN-19824

Enzymes curated in Swiss-Prot (1 proteins, 1 organisms):
- Thermococcus kodakarensis (strain ATCC BAA-918 / JCM 12380 / KOD1) (Pyrococcus kodakaraensis (strain KOD1)): serK, ADP-dependent L-serine kinase SerK (Q5JD03; experimental; PMID:27857065, PMID:28358477)

Literature: PMID:28358477, PMID:27857065
